Pathway: L-leucine biosynthesis
Organism: Psychrobacter arcticus (strain DSM 17307 / VKM B-2377 / 273-4)

Class: Amino-acid biosynthesis

Sub-pathway: L-leucine from 3-methyl-2-oxobutanoate
Step 2 of 4: 3-isopropylmalate dehydratase large subunit, gene leuC (Psyc_1413), UniProt Q4FRU7, EC 4.2.1.33
  (2R,3S)-3-isopropylmalate = (2S)-2-isopropylmalate [RHEA:32287]
  Cofactors: [4Fe-4S] cluster
  Function: Catalyzes the isomerization between 2-isopropylmalate and 3-isopropylmalate, via the formation of 2-isopropylmaleate.
  Evidence for the pathway: by sequence model
Step 2 of 4: 3-isopropylmalate dehydratase small subunit, gene leuD (Psyc_1412), UniProt Q4FRU8, EC 4.2.1.33
  (2R,3S)-3-isopropylmalate = (2S)-2-isopropylmalate [RHEA:32287]
  Evidence for the pathway: by sequence model
Step 3 of 4: 3-isopropylmalate dehydrogenase, gene leuB (Psyc_1410), UniProt Q4FRV0, EC 1.1.1.85
  (2R,3S)-3-isopropylmalate + NAD(+) = 4-methyl-2-oxopentanoate + CO2 + NADH [RHEA:32271]
  Cofactors: Mg(2+), Mn(2+)
  Location: Cytoplasm
  Function: Catalyzes the oxidation of 3-carboxy-2-hydroxy-4-methylpentanoate (3-isopropylmalate) to 3-carboxy-4-methyl-2-oxopentanoate. The product decarboxylates to 4-methyl-2 oxopentanoate.
  Evidence for the pathway: by sequence model
